Ipratropium M3 Bronchodilation Action Pathway (SMP0125163, PW126704)

Organism: Homo sapiens
Category: Metabolite Pathway / Drug Action

Description:
Ipratropium is an anticholinergic drug used to control and prevent symptoms of chronic obstructive pulmonary disease (COPD) such as wheezing and shortness of breath. It can also be used for asthma or any pulmonary disease that can be relieved by opening of the bronchial airway. It is inhaled where it can immediately enter the lungs and act on the smooth muscles. Ipratropium inhibits the M1, M2, and M3 muscarinic acetylcholine receptors. These receptors are coupled to the Gq cascade which is being prevented by Ipratropium. The inhibition of the Gq cascade prevents the acitvation of phospholipase C, which would convert Phosphatidylinositol (3,4,5)-trisphosphate to inositol (3,4,5)-trisphosphate (IP3) and diacylglycerol (DAG). IP3 would then activate IP3 receptors on the sarcoplasmic reticulum leading to the release of stored calcium into the cytosol. the muscarinic acetylcholine receptors being inhibited prevents calcium from entering the cell which means calcium does not readily bind to calmodulin, and calmodulin isn't present to activate myosin light chain kinase. Since myosine light chain kinase is not activated, Serine/threonine-protein phosphatase continues to dephosphorylate myosin LC-P, and more cannot be synthesized so myosin remains unbound from actin causing muscle relaxation. This relaxation of the smooth muscles in the lungs causes the bronchial airways to relax which causes bronchodialation, making it easier to breathe.

Proteins:
Inositol 1,4,5-trisphosphate receptor type 1 (ITPR1, Q14643); Protein kinase C alpha type (PRKCA, P17252); Voltage-dependent P/Q-type calcium channel subunit alpha-1A (CACNA1A, O00555); Voltage-dependent L-type calcium channel subunit beta-1 (CACNB1, Q02641); Voltage-dependent calcium channel subunit alpha-2/delta-2 (CACNA2D2, Q9NY47); Myosin light chain kinase, smooth muscle (MYLK, Q15746); Muscarinic acetylcholine receptor M3 (CHRM3, P20309); Myosin light chain 3 (MYL3, P08590); Calmodulin-1 (CALM1, P0DP23); Phospholipase; Calmodulin; Kinase

Genes in the diagram:
GNAQ, PLCB1, PPP1CB

Compounds and other labels in the diagram:
Acetylcholine ; Calcium; diacylglycerol; Inhibition; Inositol 1,4,5-trisphosphate; Ipratropium bromide; Magnesium; Manganese; Phosphatidylinositol 4,5-bisphosphate; Protein

References:
PMID 29126136, PMID 6385987, PMID 7925473, PMID 12508121, PMID 3417683, PMID 3357795, PMID 2789520, PMID 11118617, PMID 10760467, PMID 9628581, PMID 10198165, PMID 8575746, PMID 9160829